Gene cluster studied by experiment.
Organism: Bacteroides thetaiotaomicron
Genome: AE015928.1 , 4749697-4766546
Loci: BT3662-BT3673
Evidence: gene deletion mutant and growth assay, growth assay, enzyme activity assay, microarray, qPCR
PMID: 28329766+18996345+22205877+16968696

Genes in order:

BT_3662, 1-1386 (+): CAZyme, GH43_34 + CBM32
BT_3663, 1641-3002 (+): CAZyme, GH43_10 + CBM91
BT_3664, 3014-4930 (+): CAZyme, GH97
BT_3665, 5049-6692 (+): CAZyme, GH29
BT_3666, 6704-7093 (+): conserved hypothetical protein
BT_3667, 7170-8030 (-): transcription factor, HTH_AraC,HTH_AraC,DBD-SUPERFAMILY + 0036286,DBD-SUPERFAMILY + 0035607
BT_3668, 8247-8981 (+): conserved hypothetical protein
BT_3669, 9062-9652 (+): conserved hypothetical protein
BT_3670, 9652-12792 (+): transporter, TC 1.B.14.6.1
BT_3671, 12817-14892 (+): SusD homolog
BT_3672, 14924-15883 (+): hypothetical protein
BT_3673, 15999-16850 (+): TonB

This is pectin degradation locus of Bacteroides thetaiotaomicron (PUL0559).